capsule polysaccharide,outer core capsule polysaccharide biosynthesis locus of Acinetobacter baumannii (PUL0076)

Experimentally studied polysaccharide utilization locus (dbCAN-PUL).
Substrate: capsule polysaccharide,outer core capsule polysaccharide
Direction: biosynthesis
Organism: Acinetobacter baumannii
Genome: GL636894.1, 14883-21327
Loci: gtrOC1-pda2-gtrOC18-gtrOC19-gtrOC_A118_1-gtrOC_A118_2-gtrOC21
Evidence: sequence homology analysis
PMID: 31396168
CAZyme families: GT4,CE4
Paper: Identification of Potential Virulence Factors in the Model Strain Acinetobacter baumannii A118. 31396168, Front Microbiol. 2019 Jul 23;10:1599. doi: 10.3389/fmicb.2019.01599. eCollection 2019.

Acinetobacter baumannii A118, a strain isolated from the blood of an infected patient, is naturally competent and unlike most clinical strains, is susceptible to a variety of different antibiotics including those usually used for selection in genetic manipulations. These characteristics make strain A118 a convenient model for genetic studies of A. baumannii. To identify potential virulence factors, its complete genome was analyzed and compared to other A. baumannii genomes. A. baumannii A118 includes gene clusters coding for the acinetobactin and baumannoferrin iron acquisition systems. Iron-regulated expression of the BauA outer membrane receptor for ferric-acinetobactin complexes was confirmed as well as the utilization of acinetobactin. A. baumannii A118 also possesses the feoABC genes, which code for the main bacterial ferrous uptake system. The functionality of baumannoferrin was suggested by the ability of A. baumannii A118 culture supernatants to cross feed an indicator BauA-deficient strain plated on iron-limiting media. A. baumannii A118 behaved as non-motile but included the csuA/BABCDE chaperone-usher pilus assembly operon and produced biofilms on polystyrene and glass surfaces. While a known capsular polysaccharide (K) locus was identified, the outer core polysaccharide (OC) locus, which belongs to group B, showed differences with available sequences. Our results show that despite being susceptible to most antibiotics, strain A118 conserves known virulence-related traits enhancing its value as model to study A. baumannii pathogenicity.

Genes in order:

AKC34389.1, 2-883 (+)
WP_000069002.1, 886-1674 (-)
WP_000510832.1, 1983-2612 (-)
AKC34395.1, 2696-3736 (-)
AKC34396.1, 3749-4732 (-): CAZyme, GT4
AKC34397.1, 4735-5544 (-): CAZyme, CE4
AKC34398.1, 5558-6448 (-)